Tetraisopropylpyrophosphamide
Rattus norvegicus, Comparative Toxicogenomics Database, MeSH D013770

Tetraisopropylpyrophosphamide results in decreased activity of protein:
- Bche (PMID 18761328)
